One subsystem of OptFlux repository model iCY1106, a genome-scale metabolic model of an organism that the file does not name: 27 reactions and 26 genes.

- H+ + l-serine + hexadecanoyl-coa => CoA + CO2 + 3-dehydrosphinganine in the cytoplasm. serine palmitoyltransferase (EC 2.3.1.50), encoded by (MA-182-277) or (MA-090-462).
- H+ + NADPH + 3-dehydrosphinganine => NADP+ + sphinganine in the cytoplasm. 3-Dehydrosphinganine reductase (EC 1.1.1.102), encoded by MA-268-19.
- H+ + NADPH + oxygen + sphinganine => H2O + NADP+ + phytosphingosine in the cytoplasm. C4-hydroxylase (EC 1.14.-.-), encoded by MA-213-377.
- acyl-coa + sphinganine => 5 H+ + CoA + dihydroceramides in the cytoplasm. Acyl-CoA-dependent ceramide synthase (EC 2.3.1.24), encoded by (MA-090-491) or (MA-184-419) or (MA-101-25).
- H2O + dihydroceramides => CO2 + acyl-coa + sphinganine in the cytoplasm. dihydroceramidase (EC 3.5.1.-), encoded by (MA-055-137) or (MA-055-242) or (MA-213-389) or (MA-334-233).
- acyl-coa + sphingenine => 5 H+ + CoA + ceramides in the cytoplasm. neutral ceramidase (EC 2.3.1.24), encoded by (MA-090-491) or (MA-184-419) or (MA-101-25).
- H2O + ceramides => carboxylate + sphingenine in the cytoplasm. alkaline ceramidase (EC 3.5.1.23), no gene assigned.
- adenosine 5'-triphosphate + sphingenine => H+ + adenosine 5'-diphosphate + sphingosine 1-phosphate in the cytoplasm. sphingosine kinase (EC 2.7.1.91), encoded by (MA-139-339) or (MA-297-457).
- H+ + H2O + sphingosine 1-phosphate => orthophosphate + sphingenine in the cytoplasm. 3-sn-phosphatidate phosphohydrolase (EC 3.1.3.-), encoded by MA-173-100.
- sphingosine 1-phosphate => phosphoryl-ethanolamine + c16e in the cytoplasm. sphinganine-1-phosphate aldolase (EC 4.1.2.27), encoded by MA-153-559.
- H+ + NADPH + c16e => NADP+ + Hexadecanal in the cytoplasm. hexadecanal:NADP+ delta2-oxidoreductase (EC 1.3.1.27), no gene assigned.
- phosphatidylcholine + ceramides <=> H+ + 1,2-Diacyl-sn-glycerol + Sphingomyelin in the cytoplasm. shingomyelin synthase (EC 2.7.8.27), encoded by MA-210-310.
- H2O + Sphingomyelin => choline + Ceramide phosphate in the cytoplasm. sphingomyelin phosphodiesterase (EC 3.1.4.41), no gene assigned.
- H2O + Ceramide phosphate => H+ + orthophosphate + ceramides in the cytoplasm. 3-sn-phosphatidate phosphohydrolase (EC 3.1.3.-), encoded by MA-173-100.
- H+ + udpglucose + ceramides => UDP C9H11N2O12P2 + Glucocerebroside in the cytoplasm. ceramide glucosyltransferase (EC 2.4.1.80), encoded by MA-213-209.
- H2O + Sphingomyelin => 2 H+ + choline phosphate + ceramides in the cytoplasm. Sphingomyelin phosphodiesterase (EC 3.1.4.12), encoded by (MA-184-449) or (MA-184-450) or (MA-184-451) or (MA-073-353) or (MA-182-2) or (MA-182-15).
- acyl-coa + Sphingosyl-phosphocholine => 4 H+ + CoA + Sphingomyelin in the cytoplasm. Acyl-CoA-dependent ceramide synthase (EC 2.3.1.24), encoded by (MA-090-491) or (MA-184-419) or (MA-101-25).
- adenosine 5'-triphosphate + sphinganine => H+ + adenosine 5'-diphosphate + sphinganine 1-phosphate in the cytoplasm. Sphinganine kinase (EC 2.7.1.91), encoded by (MA-139-339) or (MA-297-457).
- H+ + H2O + sphinganine 1-phosphate => orthophosphate + sphinganine in the cytoplasm. 3-sn-phosphatidate phosphohydrolase (EC 3.1.3.-), encoded by MA-173-100.
- H+ + NADPH + oxygen + sphinganine => H2O + NADP+ + phytosphingosine in the cytoplasm. C4-hydroxylase, encoded by MA-213-377.
- sphinganine 1-phosphate => phosphoryl-ethanolamine + Hexadecanal in the cytoplasm. Sphinganine-1-phosphate aldolase (EC 4.1.2.27), encoded by MA-153-559.
- H+ + NADPH + oxygen + dihydroceramides => H2O + NADP+ + phytoceramides in the cytoplasm. C4-hydroxylase (EC 1.14.-.-), encoded by MA-213-377.
- H2O + phytoceramides => carboxylate + phytosphingosine in the cytoplasm. dihydroceramidase (EC 3.5.1.-), encoded by (MA-055-137) or (MA-055-242) or (MA-213-389) or (MA-334-233).
- H+ + NADPH + oxygen + dihydroceramides => 2 H2O + NADP+ + ceramides in the cytoplasm. sphingolipid delta-4 desaturase (EC 1.14.-.-), encoded by MA-268-80.
- H+ + l-serine + hexadecanoyl-coa => CoA + CO2 + 3-dehydrosphinganine in the mitochondrion. serine palmitoyltransferase (EC 2.3.1.50), encoded by MA-090-462.
- H2O + Digalactosylceramide => d-galactose + Galactosylceramide in the extracellular. alpha-galactosidase? (EC 3.2.1.22), encoded by MA-297-232.
- 1-phosphatidyl-1d-myo-inositols + mannose-inositol-P-ceramide => H2O + inositol-mannose-P-inositol-P-D-ceramide in the cytoplasm. MIP2C synthase (EC 2.4.1.-), encoded by MA-090-209.

Genes: MA-268-19, MA-213-377, MA-090-491, MA-184-419, MA-101-25, MA-055-137, MA-055-242, MA-213-389, MA-334-233, MA-173-100, MA-182-277, MA-090-462, MA-139-339, MA-297-457, MA-153-559, MA-268-80, MA-210-310, MA-184-449, MA-184-450, MA-184-451, MA-073-353, MA-182-2, MA-182-15, MA-213-209, MA-297-232, MA-090-209

Subsystem: Lipid Metabolism:Sphingolipid metabolism